Glycogen biosynthesis in Paraburkholderia phymatum (strain DSM 17167 / CIP 108236 / LMG 21445 / STM815) (Burkholderia phymatum)

Class: Glycan biosynthesis

Member: Glucose-1-phosphate adenylyltransferase, gene glgC (Bphy_1797), UniProt B2JCH8, EC 2.7.7.27
  alpha-D-glucose 1-phosphate + ATP + H(+) = ADP-alpha-D-glucose + diphosphate [RHEA:12120]
  Evidence for the pathway: by sequence model
